RHEA:78303: guanosine(34) in tRNA(Asp) + queuine = queuosine(34) in tRNA(Asp) + guanine

Left side:
- guanosine(34) in tRNA(Asp): GENERIC:19056; reactive part GMP residue (CHEBI:74269, position 34)
- queuine: CHEBI:17433; formula C12H15N5O3, charge 0; SMILES Nc1nc2[nH]cc(CN[C@H]3C=C[C@H](O)[C@@H]3O)c2c(=O)[nH]1
Right side:
- queuosine(34) in tRNA(Asp): GENERIC:18572; reactive part queuosine 5'-phosphate residue (CHEBI:194431, position 34)
- guanine: CHEBI:16235; formula C5H5N5O, charge 0; SMILES Nc1nc2[nH]cnc2c(=O)[nH]1
Reaction SMILES (left to right): *O[C@H]1[C@@H](O)[C@H](N2C=NC3=C2N=C(N)NC3=O)O[C@@H]1COP(*)(=O)[O-].NC1=NC2=C(C(=O)N1)C(CN[C@H]1C=C[C@H](O)[C@@H]1O)=CN2>>*O[C@H]1[C@@H](O)[C@H](N2C=C(CN[C@H]3C=C[C@H](O)[C@@H]3O)C3=C2N=C(N)NC3=O)O[C@@H]1COP(*)(=O)[O-].NC1=NC2=C(N=CN2)C(=O)N1
Status: approved, chemically balanced.
Gene Ontology function: GO:0008479 tRNA-guanosine(34) queuine transglycosylase activity
Specific form of: guanosine(34) in tRNA + queuine = queuosine(34) in tRNA + guanine (RHEA:16633)

Literature: PMID:7601103
